Comparison of lipoylation strategies
Lipoic Acid Metabolism in Microbial Pathogens. Maroya D. Spalding, et al. Microbiol Mol Biol Rev. 2010 Jun;74(2):200-228. PMC2884412, FIG. 3

Comparison of lipoylation strategies. (A and B) In the synthesis pathway, the acyl chain of octanoyl-ACP is transferred by the lipoate (octanoyl) transferase LipB to a conserved lysine residue on the E2 subunit of the α-ketoacid dehydrogenase complexes or the H protein of the GCV. The octanoylated subunit is a substrate for the lipoate synthase, LipA, which catalyzes sulfur insertion. Alternatively, octanoyl-E2 and octanoyl-H protein can be generated by the ATP-dependent ligation of free octanoate by LplA. (C) The primary role of LplA, however, is in lipoate scavenging, where it catalyzes the ATP-dependent ligation of free lipoate to proteins. (D) The mammalian scavenging pathway appears to use a unique approach in which free lipoate is conjugated to GMP in a reaction catalyzed by the lipoate-activating enzyme (LAE). The LplA homolog lipoyl-NMP transferase cannot use free lipoate as substrate and instead ligates GMP-activated lipoate to proteins.

Candidate Homo sapiens genes, from OCR of the figure and alias matching: LIPA, SCGB1D2, AASDHPPT, NT5C2
